Reaction: neoabietadienol (MNXM165011) + NADP(+) (MNXM5) + H2O (WATER) = H(+) (MNXM1) + neoabietadiene (MNXM5848) + O2 (MNXM735438) + NADPH (MNXM738702)
Mass and charge balanced.
Compounds:
- neoabietadienol (MNXM165011; metacycM:CPD-8709), C20H32O, charge 0, SMILES CC(C)=C1C=C2CCC3[C@](C)(CO)CCC[C@]3(C)[C@H]2CC1
- NADP(+) (MNXM5; chebi:58349), C21H25N7O17P3, charge -3, SMILES NC(=O)C1=CC=C[N+]([C@@H]2O[C@H](COP(=O)([O-])OP(=O)([O-])OC[C@H]3O[C@@H](N4C=NC5=C4N=CN=C5N)[C@H](OP(=O)([O-])[O-])[C@@H]3O)[C@@H](O)[C@H]2O)=C1
- H2O (WATER; mnx:WATER), H2O, charge 0, SMILES [H]O[H]
- H(+) (MNXM1; mnx:PROTON), H, charge 1, SMILES [H+]
- neoabietadiene (MNXM5848; chebi:29651), C20H32, charge 0, SMILES CC(C)=C1C=C2CC[C@H]3C(C)(C)CCC[C@]3(C)[C@H]2CC1
- O2 (MNXM735438; chebi:15379), O2, charge 0, SMILES O=O
- NADPH (MNXM738702; chebi:57783), C21H26N7O17P3, charge -4, SMILES NC(=O)C1=CN([C@@H]2O[C@H](COP(=O)([O-])OP(=O)([O-])OC[C@H]3O[C@@H](N4C=NC5=C4N=CN=C5N)[C@H](OP(=O)([O-])[O-])[C@@H]3O)[C@@H](O)[C@H]2O)C=CC1

The same reaction in each source database:
- MetaCyc: H+ + neoabietadiene + NADPH + dioxygen => neoabietadienol + NADP+ + H2O
- ModelSEED: NADPH + O2 + H+ + Neoabietadiene = H2O + NADP + neoabietadienol

Names: RXN-8519.c
EC numbers: 1.14.13; 1.14.13.-
Source identifiers: MetaCyc RXN-8519, ModelSEED rxn24976
MetaNetX MNXR122352
